Pathway figure: Metabolic pathway based on phenolic profiling
Paper: A Century-Old Mystery Unveiled: Sekizaisou is a Natural Lignin Mutant. Masanobu Yamamoto, et al. Plant Physiol. 2020 Apr;182(4):1821-1828. PMC7140961, F3
Possible Homo sapiens genes, matched automatically to the figure's text: ACD, COMT, CAD

Caption: Metabolic pathway based on phenolic profiling. Methanol-soluble phenolics differentially accumulated between Sekizaisou and other cultivars. The molecular structures of the individual metabolites can be found in Supplemental Figure S6 and Supplemental Table S2. The canonical monolignol biosynthetic pathway is shown with a gray background. As no near-isogenic line of cv Sekizaisou can be provided at present, the methanol-soluble phenolics from a single plant of each of 51 different mulberry cultivars (Supplemental Tables S3) that had been cultivated in the same experimental field and belonged to M. alba were profiled as controls. More and less abundant metabolites in cv Sekizaisou compared with the other cultivars are represented with red and blue backgrounds, respectively. The dashed arrows indicate one or more proposed conversions. C4H, cinnamate 4-hydroxylase; 4CL, 4-coumaric acid:CoA ligase; C3′H, p-coumaroyl quinate/shikimate 3′-hydroxylase; CAD, cinnamyl alcohol dehydrogenase; CCR, cinnamoyl-CoA reductase; COMT, caffeate O-methyltransferase; CSE, caffeoyl shikimate esterase; CCoAOMT, caffeoyl-CoA O-methyltransferase; F5H, ferulate 5-hydroxylase; HCT, hydroxycinnamoyl-CoA:shikimate hydroxycinnamoyl transferase; LAC, laccase; PAL, Phe ammonia lyase; PER, peroxidase.
